SynGO synapse annotation of Rpl35
Organism: Mus musculus
Type: Gene Ontology causal activity model
Rationale: Suppl. Table S1 row 3391. Experimental description: "In-depth protein profiling of the postsynaptic density from mouse hippocampus using data-independent acquisition proteomics."
Gene products: Rpl35

Annotated activities:
1. activity of Rpl35 [cell fractionation, mass spectrometry: PMID 25211037]
   occurs in: synapse (part of hippocampal formation) [PMID 25211037]